# Alanine, aspartate and glutamate metabolism (pae00250)

Organism: Pseudomonas aeruginosa PAO1
Source: PAMDB

## Proteins
4-aminobutyrate aminotransferase (gabT, PA0266); Adenylosuccinate lyase (purB, PA2629); Adenylosuccinate synthetase (purA, PA4938); Amidophosphoribosyltransferase (purF, PA3108); Argininosuccinate lyase (argH, PA5263); Argininosuccinate synthase (argG, PA3525); Aspartate ammonia-lyase (aspA, PA5429); Aspartate carbamoyltransferase catalytic chain (pyrB, PA0402); Bifunctional protein putA (putA, PA0782); Carbamoyl-phosphate synthase large chain (carB, PA4756); Carbamoyl-phosphate synthase small chain (carA, PA4758); Glucosamine--fructose-6-phosphate aminotransferase [isomerizing] (glmS, PA5549); Glutamate synthase [NADPH] large chain (gltB, PA5036); Glutamate synthase [NADPH] small chain (gltD, PA5035); Glutaminase 2 (glsA2, PA1638); Glutamine synthetase (glnA, PA5119); L-asparaginase 1 (ansA, PA2253); L-asparaginase 2 (ansB, PA1337); L-aspartate oxidase (nadB, PA0761); NADP-specific glutamate dehydrogenase (gdhA, PA4588); Succinate-semialdehyde dehydrogenase [NADP+] (gabD, PA0265); Uncharacterized aminotransferase yfbQ (yfbQ, PA2828)

## Metabolites
(S)-1-pyrroline-5-carboxylate; 5-Phosphoribosylamine; ADP; AICAR; Adenosine monophosphate; Adenosine triphosphate; Adenylsuccinic acid; Ammonia; Argininosuccinic acid; Carbamic acid; Carbamoylphosphate; Carbon dioxide; Citrulline; Fructose 6-phosphate; Fumaric acid; Glucosamine 6-phosphate; Guanosine diphosphate; Guanosine triphosphate; Hydrogen carbonate; Hydrogen ion; Hydrogen peroxide; Hydroquinone; Iminoaspartic acid; Inosinic acid; L-Alanine; L-Arginine; L-Asparagine; L-Aspartic acid; L-D-1-Pyrroline-5-carboxylic acid; L-Glutamate; L-Glutamine; L-Proline; L-Valine; NAD; NADH; NADP; NADPH; Oxalacetic acid; Oxoglutaric acid; Oxygen; Phosphate; Phosphoribosyl pyrophosphate; Pyrophosphate; Pyruvic acid; Quinone; SAICAR; Succinic acid; Succinic acid semialdehyde; Ureidosuccinic acid; Water; a-Ketoisovaleric acid; alpha-Ketoglutarate; gamma-Aminobutyric acid